MNXR151780: Ferrocytochrome-c:oxygen oxidoreductase

Reaction: 4 H(+) (MNXM1) + 4 Cytochrome c2 (MNXM731962) + O2 (MNXM735438) = 4 Cytochrome c3 (MNXM731953) + 2 H2O (WATER)
Mass and charge balanced.
Compounds:
- H(+) (MNXM1; mnx:PROTON), H, charge 1, SMILES [H+]
- Cytochrome c2 (MNXM731962; seedM:cpd00110), C42H42FeN8O8S2*4, charge -2, SMILES [*]NC(=O)[C@H](CSC(C)C1=C(C)C2=N/C1=C\C1=C(C)C(CCC(=O)[O-])=C3/C=C4\N=C(/C=C5/C(C)=C(C(C)SC[C@H](NC([*])=O)C(=O)N[*])/C(=C/2)N5[Fe]N13)C(C)=C4CCC(=O)[O-])NC([*])=O
- O2 (MNXM735438; chebi:15379), O2, charge 0, SMILES O=O
- Cytochrome c3 (MNXM731953; seedM:cpd00109), C42H42FeN8O8S2*4, charge -1, SMILES [*]NC(=O)[C@H](CSC(C)C1=C(C)C2=N/C1=C\C1=C(C)C(CCC(=O)[O-])=C3/C=C4\N=C(/C=C5/C(C)=C(C(C)SC[C@H](NC([*])=O)C(=O)N[*])/C(=C/2)N5[Fe+]N13)C(C)=C4CCC(=O)[O-])NC([*])=O
- H2O (WATER; mnx:WATER), H2O, charge 0, SMILES [H]O[H]
EC numbers: 1.7.2.1 (nitrite reductase (NO-forming)); 1.9.3.1 (Transferred entry: 7.1.1.9)

The same reaction in each source database:
- ModelSEED rxn00058 (Ferrocytochrome-c:oxygen oxidoreductase; Cytochrome C Oxidase; R00081): O2 + 4 H+ + 4 Cytochrome c2+ = 2 H2O + 4 Cytochrome c3+
- ModelSEED rxn10792 (cytochrome-c oxidase (2 protons); CYO1b): 0.5 O2 + 2 H+ + 2 Cytochrome c2+ = H2O + 2 Cytochrome c3+
- ModelSEED rxn33884 (Cytochrome C Oxidase; Ferrocytochrome-c:oxygen oxidoreductase; JM_Cre_148): O2 + 4 H+ + 4 Cytochrome c2+ = 2 H2O + 4 Cytochrome c3+
